EC 3.4.21.89: Signal peptidase I (BRENDA) (part 1 of 8)
Reaction: Cleavage of hydrophobic, N-terminal signal or leader sequences
Class: Hydrolases > Acting on peptide bonds (peptidases) > Serine endopeptidases
Synonyms: Bacterial leader peptidase 1, bacterial type I signal peptidase, big signal peptidase, canine signal peptidase complex, EC 3.4.99.36, Escherichia coli leader peptidase, Eukaryotic signal peptidase, Eukaryotic signal proteinase, hen oviduct signal peptidase, HOSP, imp1p, Leader peptidase, Leader peptidase I, Leader peptide hydrolase, Leader proteinase, LEP, LepB, PA1303, Pcp1, Peptidase, signal, Pilin leader peptidase, plastidic SPase I, plastidic type I signal peptidase 1, Plsp1, Prokaryotic leader peptidase, Prokaryotic signal peptidase, Prokaryotic signal proteinase, Propeptidase, protease IV, Proteinase, eukaryotic signal, Proteinase, signal, PuIO prepilin peptidase, Rv2903c, Signal peptidase, signal peptidase I, signal peptidase type I, Signal peptide hydrolase, Signal peptide peptidase, Signalase, Sip1, Sip2, Sip3, SipP (pTA1015), SipP (pTA1040), SipS, SipT, SipU, SipV, SipW, SipX, SipY, SipZ, SP, SP-I, SPase, Spase I, SPaseI, SPC, Spc1, SPP, SpsB, thylakoidal processing peptidase, TPP, type I signal (leader) peptidase, type I signal peptidase, type I signal peptidase Sec11a, type I signal peptidase Sec11b, type I SPase

Protein:
- Phormidium laminosum, Escherichia coli, Escherichia coli MC1061/pRD8, Canis lupus familiaris, Gallus gallus, Saccharomyces cerevisiae, Pseudomonas fluorescens, Salmonella enterica subsp. enterica serovar Typhimurium, Neurospora crassa, Rattus norvegicus, Rhodobacter capsulatus, Homo sapiens, Escherichia coli MC1061, Foot-and-mouth disease virus, Streptomyces lividans, Streptococcus pneumoniae, Bacillus amyloliquefaciens, Staphylococcus aureus, Methanococcus voltae, Methanococcus voltae PS, Pseudomonas aeruginosa, Pseudomonas aeruginosa PA103-29, Bacillus subtilis, Bacillus licheniformis, Bradyrhizobium japonicum, Haemophilus influenzae, Mycobacterium tuberculosis, [Bacillus] caldolyticus, Haloferax volcanii, Mesocricetus auratus, Thermococcus kodakarensis, Arabidopsis thaliana, Classical swine fever virus, Legionella pneumophila, Staphylococcus epidermidis RP62A, Staphylococcus epidermidis, Mus musculus, Staphylococcus aureus Newman, Staphylococcus aureus NCTC 8325, Listeria monocytogenes, Staphylococcus epidermidis RP26A, Yersinia pestis, Yersinia pestis KIM+6, Methanococcus voltae A3, Sulfurisphaera tokodaii, Sulfurisphaera tokodaii 7, Actinomyces sp., Corynebacterium diphtheriae, Enterococcus sp., Streptococcus agalactiae, Streptococcus gallolyticus [Packer 1995, Tschantz 1994, Lively 1994, Nunnari 1993, Black 1993, Wolfe 1983, Date 1983, Dalbey 1992, Dalbey 1991, Muller 1992, Anderson 1991, Barkocy-Gallagher 1992, Wieseler 1992, Newsome 1992, Black 1992, Shelness 1993, Kuo 1994, Chatterjee 1995, Kim 1995, Paetzel 1995, Kalies 1996, Talarico 1991, Wickner 1987, Halpin 1989, Dev 1990]
- further papers [Zwizinski 1980, Dierstein 1986, Dalbey 1987, Novak 1988, Guarne 2000, Geukens 2004, Stein 2000, Gallagher 2001, Zheng 2002, Chu 2002, Bruton 2003, Peng 2001, Ng 2003, Ichihara 1986, Engel 1998, Bolhuis 1999, Klenotic 2000, Sharkov 2002, Paetzel 1998, Suciu 1997, Dalbey 1997, Paetzel 1999, Michaelis 2005, Wang 2004, Kim 2004]
- further papers [Bardy 2005, Fine 2006, Vauloup-Fellous 2006, Kulanthaivel 2004, Matsumi 2006, Inoue 2005, Heimann 2006, Lammertyn 2004, Loureiro 2006, Musial-Siwek 2008a, Buzder-Lantos 2009, Musial-Siwek 2008b, Pene 2009, Harris 2009, Shipman-Roston 2010, Crauste 2011, Powers 2011, Byun 2010, De Bona 2011, Ting 2015, Smith 2012, Schallenberger 2012, Renier 2015, Yeh 2018, Steed 2015]
- further papers [Zalucki 2017, Walsh 2016]
- Lb form of the enzyme expressed in Escherichia coli; Foot-and-mouth disease virus [Kirchweger 1994]
- chicken, hen; Gallus gallus [Cioffi 1989, Dalbey 1997]
- coexpression of human signal peptide peptidase with hepatitis C virus core protein in Pichia pastoris; Homo sapiens [Majeau 2005]
- detergent-free DELTA2-75 mutant protein lacking the two N-terminal transmembrane spanning and the cytoplasmic domains; Escherichia coli [Kuo 1993]
- dog; Canis lupus familiaris [Nilsson 2002, Dalbey 1997]
- frog; Rana sp. [Dalbey 1997]
- isozymes Sip1, Sip2, and Sip3, strain 1457; Staphylococcus epidermidis [Bockstael 2009a]
- leader peptidase produced by replacing Ser90 with Cys; Escherichia coli [Tschantz 1993]
- overproducing strain; Escherichia coli, Escherichia coli overproducing [Wolfe 1982]
- pea; Pisum sativum [Muller 1992]
- putative signal peptidase; Methanocaldococcus jannaschii [Dalbey 1997]
- rat; Rattus norvegicus [Dalbey 1997]
- smallest genome of all known self-replicating organisms, lacks a gene with any recognizable similarity to the type I peptidase family; no activity in Mycoplasma genitalium [Dalbey 1997]
- soluble form of the leader peptidase DELTA2-75; Escherichia coli [Tschantz 1995]
- strain ATCC 12228, isozymes Sip2 and Sip3, genes sip2 and sip3; Staphylococcus epidermidis [Bockstael 2009b]
- strain ATCC 65388, gene spsB; Staphylococcus aureus [Rao 2009]
- strain MHOM/IL/81, isolated from footpad lesions of infected BALB/c mice; Leishmania major, Leishmania major MHOM/IL/80/Friedlin [Taheri 2010]
- strains TG1 and BL21(DE3)pLysS; Escherichia coli [Geukens 2004]
- three SPase I genes in the genome of Listeria monocytogenes encode the proteins SipX, SipY, and SipZ; Listeria monocytogenes [Bonnemain 2004]
- yeast; Saccharomyces cerevisiae [Dalbey 1992, Dalbey 1997]
- A0A031W9H6; Clostridioides difficile [Walsh 2016]
- A0A140N8W1; Escherichia coli [Bhanu 2014]
- A0A180C927; Lacticaseibacillus rhamnosus [Walsh 2016]
- A0A1B4XP47; Enterococcus faecalis [Walsh 2016]
- A0A1S0QR24; Bacillus anthracis [Walsh 2016]
- A0A4U7IU30; Streptococcus pyogenes [Walsh 2016]
- A0A7D3YGV4; Bacillus cereus, Bacillus cereus 03BB108 [Walsh 2016]
- lep (Q52697); Rhodobacter capsulatus [Dalbey 1997]
- lepB (P00803); Escherichia coli, Escherichia coli MG1655 [Carlos 2000, Karla 2005, Kaderbhai 2008, Luo 2009, Yeh 2018, Zalucki 2017, Musik 2019, Walsh 2016]
- lepB (P9WKA1); Mycobacterium tuberculosis, Mycobacterium tuberculosis H37Rv [Ollinger 2012]
- lepB (Q7MTG0); Porphyromonas gingivalis, Porphyromonas gingivalis ATCC BAA-308, Porphyromonas gingivalis W83 [Bochtler 2018]
- lepB (Q9I5G7); Pseudomonas aeruginosa, Pseudomonas aeruginosa 1C, Pseudomonas aeruginosa ATCC 15692, Pseudomonas aeruginosa CIP 104116, Pseudomonas aeruginosa DSM 22644, Pseudomonas aeruginosa JCM 14847, Pseudomonas aeruginosa LMG 12228, Pseudomonas aeruginosa PRS 101 [Walsh 2016]
- PA1303 (Q9I441), lepB (Q9I5G7); Pseudomonas aeruginosa [Waite 2012]
- PLSP1 (Q8H0W1); Arabidopsis thaliana [Shipman 2009, Midorikawa 2014, Endow 2015]
- Q5Q1M8; Plasmodium yoelii [Sharma 2005]
- Q5Q1M9; Plasmodium knowlesi [Sharma 2005]
- Q6PSM6; Plasmodium falciparum [Sharma 2005]
- R9UE57 (catalytic subunit SEC11); Locusta migratoria manilensis [Zhang 2014]
- SEC11 (P15367); Saccharomyces cerevisiae, Saccharomyces cerevisiae ATCC 204508 [Zalucki 2017]
- sec11b (D4GYJ8); Haloferax volcanii, Haloferax volcanii DSM 3757 [Fink-Lavi 2007]
- sipM (Q845L3) (strain DSM 319, gene sipM); Priestia megaterium [Nahrstedt 2004]
- sipS (P28628); Bacillus subtilis, Bacillus subtilis 168 [Carlos 2000, Zalucki 2017]
- spc3 (Q10259); Schizosaccharomyces pombe [Dalbey 1997]
- spcs-3 (P34525); Caenorhabditis elegans [Dalbey 1997]
- SPCS2 (Q15005) (human); Homo sapiens [Dalbey 1997]
- spi (A3CKV0); Streptococcus sanguinis, Streptococcus sanguinis SK36 [Aynapudi 2017]
- spsB (P0A070); Staphylococcus aureus [Walsh 2016, Hazenbos 2017]
- spsB (Q5HQJ6); Staphylococcus epidermidis, Staphylococcus epidermidis ATCC 35984 [Walsh 2016]

References:
[Packer 1995] Packer, J.C.L.; Andre, D.; Howe, C.J. Cloning and sequence analysis of a signal peptidase I from the thermophilic cyanobacterium Phormidium laminosum (1995), Plant Mol. Biol., 27, 199-204.
[Tschantz 1994] Tschantz, W.R.; Dalbey, R.E. Bacterial leader peptidase 1 (1994), Methods Enzymol., 244, 285-301.
[Lively 1994] Lively, M.O.; Newsome, A.L.; Nusier, M. Eukaryote microsomal signal peptidases (1994), Methods Enzymol., 244, 301-314.
[Nunnari 1993] Nunnari, J.; Fox, T.D.; Walter, P. A mitochondrial protease with two catalytic subunits of nonoverlapping specificities (1993), Science, 262, 1997-2004.
[Tschantz 1993] Tschantz, W.R.; Sung, M.; Delgado-Partin, V.M.; Dalbey, R.E. A serine and a lysine residue implicated in the catalytic mechanism of the Escherichia coli leader peptidase (1993), J. Biol. Chem., 268, 27349-27354.
[Black 1993] Black, M.T. Evidence that the catalytic activity of prokaryote leader peptidase depends upon the operation of a serine-lysine catalytic dyad (1993), J. Bacteriol., 175, 4957-4961.
[Wolfe 1983] Wolfe, P.B.; Zwizinski, C.; Wickner, W. Purification and characterization of leader peptidase from Escherichia coli (1983), Methods Enzymol., 97, 40-46.
[Date 1983] Date, T.; Silver, P.; Wickner, W. Molecular genetics of Escherichia coli leader peptidase (1983), Methods Enzymol., 97, 46-57.
[Dalbey 1992] Dalbey, R.E.; von Heijne, G. Signal peptidases in prokaryotes and eukaryotes--a new protease family [published erratum appears in Trends Biochem Sci 1993 Jan;18(1):25] (1992), Trends Biochem. Sci., 17, 474-478.
[Dalbey 1991] Dalbey, R.E. Leader peptidase (1991), Mol. Microbiol., 51, 2855-2860.
[Muller 1992] Muller, M. Proteolysis in protein import and export: signal peptide processing in eu- and prokaryotes (1992), Experientia, 48, 118-129.
[Anderson 1991] Anderson, C.M.; Gray, J. Cleavage of the precursor of pea chloroplast cytochrome f by leader peptidase from Escherichia coli (1991), FEBS Lett., 280, 383-386.
[Barkocy-Gallagher 1992] Barkocy-Gallagher, G.A.; Bassford, P.J. Synthesis of precursor maltose-binding protein with proline in the +1 position of the cleavage site interferes with the activity of Escherichia coli signal peptidase I in vivo (1992), J. Biol. Chem., 267, 1231-1238.
[Wieseler 1992] Wieseler, B.; Schiltz, E.; Muller, M. Identification and solubilization of a signal peptidase from the phototrophic bacterium Rhodobacter capsulatus (1992), FEBS Lett., 298, 273-276.
[Newsome 1992] Newsome, A.L.; McLean, J.W.; Lively, M.O. Molecular cloning of a cDNA encoding the glycoprotein of hen oviduct microsomal signal peptidase (1992), Biochem. J., 282, 447-452.
[Black 1992] Black, M.T.; Munn, J.G.R.; Allsop, A.E. On the catalytic mechanism of prokaryotic leader peptidase 1 (1992), Biochem. J., 282, 539-543.
[Shelness 1993] Shelness, G.S.; Lin, L.; Nicchitta, C.V. Membrane topology and biogenesis of eukaryotic signal peptidase (1993), J. Biol. Chem., 268, 5201-5208.
[Kuo 1993] Kuo, D.W.; Chan, H.K.; Wilson, C.J.; Griffin, P.R.; Williams, H.; Knight, W.B. Escherichia coli leader peptidase: production of an active form lacking a requirement for detergent and development of peptide substrates (1993), Arch. Biochem. Biophys., 303, 274-280.
[Kuo 1994] Kuo, D.; Weidner, J.; Griffin, P.; Shah, S.K.; Knight, W.B. Determination of the kinetic parameters of Escherichia coli leader peptidase activity using a continuous assay: the pH dependence and time-dependent inhibition by beta-lactams are consistent with a novel serine protease mechanism (1994), Biochemistry, 33, 8347-8354.
[Kirchweger 1994] Kirchweger, R.; Ziegler, E.; Lamphear, B.J.; Waters, D.; Liebig, H.D.; Sommergruber, W.; Sobrino, F.; Hohenadl, C.; Blaas, D.; Rhoads, R.E.; Skern, T. Foot-and-mouth disease virus leader proteinase: purification of the Lb form and determination of its cleavage site on eIF-4gamma (1994), J. Virol., 68, 5677-5684.
[Chatterjee 1995] Chatterjee, S.; Suciu, D.; Dalbey, R.E.; Kahn, P.C.; Inouye, M. Determination of Km and kcat for signal peptidase I using a full length secretory precursor, pro-OmpA-nuclease A (1995), J. Mol. Biol., 254, 311-314.
[Tschantz 1995] Tschantz, W.R.; Paetzel, M.; Cao, G.; Suciu, D.; Inouye, M.; Dalbey, R.E. Characterization of a soluble, catalytically active form of Escherichia coli leader peptidase: requirement of detergent or phospholipid for optimal activity (1995), Biochemistry, 34, 3935-3941.
[Kim 1995] Kim, Y.T.; Muramatsu, T.; Takahashi, K. Leader peptidase from Escherichia coli: overexpression, characterization, and inactivation by modification of tryptophan residues 300 and 310 with N-bromosuccinimide (1995), J. Biochem., 117, 535-544.
[Paetzel 1995] Paetzel, M.; Chernaia, M.; Strynadka, N.; Tschantz, W.; Cao, G.; Dalbey, R.E.; James, M.N.G. Crystallization of a soluble, catalytically active form of Escherichia coli leader peptidase (1995), Proteins Struct. Funct. Genet., 23, 122-125.
[Kalies 1996] Kalies, K.U.; Hartmann, E. Membrane topology of the 12- and the 25-kDa subunits of the mammalian signal peptidase complex (1996), J. Biol. Chem., 271, 3925-3929.
[Talarico 1991] Talarico, T.L.; Dev, I.K.; Bassford, P.J.; Ray, R.H. Inter-molecular degradation of signal peptidase I in vitro (1991), Biochem. Biophys. Res. Commun., 181, 650-656.
[Wickner 1987] Wickner, W.; Moore, K.; Dibb, N.; Geissert, D.; Rice, M. Inhibition of purified Escherichia coli leader peptidase by the leader (signal) peptide of bacteriophage M13 procoat (1987), J. Bacteriol., 169, 3821-3822.
[Halpin 1989] Halpin, C.; Elderfield, P.D.; James, H.E.; Zimmermann, R.; Dunbar, B.; Robinson, C. The reaction specificities of the thylakoidal processing peptidase and Escherichia coli leader peptidase are identical (1989), EMBO J., 82, 3917-3921.
[Dev 1990] Dev, I.K.; Ray, P.H.; Novak, P. Minimum substrate sequence for signal peptidase I of Escherichia coli (1990), J. Biol. Chem., 265, 20069-20072.
[Zwizinski 1980] Zwizinski, C.; Wickner, W. Purification and characterization of leader (signal) peptidase from Escherichia coli (1980), J. Biol. Chem., 255, 7973-7977.
[Wolfe 1982] Wolfe, P.B.; Silver, P.; Wickner, W. The isolation of homogeneous leader peptidase from a strain of Escherichia coli which overproduces the enzyme (1982), J. Biol. Chem., 257, 7898-7902.
[Dierstein 1986] Dierstein, R.; Wickner, W. Requirements for substrate recognition by bacterial leader peptidase (1986), EMBO J., 5, 427-431.
[Dalbey 1987] Dalbey, R.E.; Wickner, W. Leader peptidase of Escherichia coli: critical role of a small domain in membrane assembly (1987), Science, 235, 783-787.
[Novak 1988] Novak, P.; Dev, I.K. Degradation of a signal peptide by protease IV and oligopeptidase A (1988), J. Bacteriol., 170, 5067-5075.
[Guarne 2000] Guarne, A.; Hampoelz, B.; Glaser, W.; Carpena, X.; Torma, J.; Fita, I.; Skern, T. Structural and biochemical features distinguish the foot-and-mouth disease virus leader proteinase from other papain-like enzymes (2000), J. Mol. Biol., 302, 1227-1240.
[Geukens 2004] Geukens, N.; Frederix, F.; Reekmans, G.; Lammertyn, E.; Van Mellaert, L.; Dehaen, W.; Maes, G.; Anne, J. Analysis of type I signal peptidase affinity and specificity for preprotein substrates (2004), Biochem. Biophys. Res. Commun., 314, 459-467.
[Stein 2000] Stein, R.L.; Barbosa, M.D.F.S.; Bruckner, R. Kinetic and mechanistic studies of signal peptidase I from Escherichia coli (2000), Biochemistry, 39, 7973-7983.
[Gallagher 2001] Gallagher, J.; Kaderbhai, N.N.; Kaderbhai, M.A. Kinetic constants of signal peptidase I using cytochrome b5 as a precursor substrate (2001), Biochim. Biophys. Acta, 1550, 1-5.
[Zheng 2002] Zheng, F.; Angleton, E.L.; Lu, J.; Peng, S.B. In vitro and in vivo self-cleavage of Streptococcus pneumoniae signal peptidase I (2002), Eur. J. Biochem., 269, 3969-3977.
[Chu 2002] Chu, H.H.; Hoang, V.; Kreutzmann, P.; Hofemeister, B.; Melzer, M.; Hofemeister, J. Identification and properties of type I-signal peptidases of Bacillus amyloliquefaciens (2002), Eur. J. Biochem., 269, 458-469.
[Bruton 2003] Bruton, G.; Huxley, A.; O'Hanlon, P.; Orlek, B.; Eggleston, D.; Humphries, J.; Readshaw, S.; West, A.; Ashman, S.; Brown, M.; Moore, K.; Pope, A.; O'Dwyer, K.; Wang, L. Lipopeptide substrates for SpsB, the Staphylococcus aureus type I signal peptidase: design, conformation and conversion to alpha-ketoamide inhibitors (2003), Eur. J. Med. Chem., 38, 351-356.
[Nilsson 2002] Nilsson, IM.; Johnson, A.E.; von Heijne, Gunnar Cleavage of a tail-anchored protein by signal peptidase (2002), FEBS Lett., 516, 106-108.
[Peng 2001] Peng, S.B.; Wang, L.; Moomaw, J.; Peery, R.B.; Sun, P.M.; Johnson, R.B.; Lu, J.; Treadway, P Skatrud, P.L.; Wang, Q.M.: Biochemical characterization of signal peptidase I from gram-positive Streptococcus pneumoniae (2001), J. Bacteriol., 183, 621-627.
[Ng 2003] Ng, S.Y.M.; Jarrell, K.F. Cloning and characterization of archael type I signal peptidase from Methanococcus voltae (2003), J. Bacteriol., 185, 5936-5942.
[Ichihara 1986] Ichihara, S.; Suzuki, T.; Suzuki, M.; Mizushima, S. Molecular cloning and sequencing of the sppA gene and characterization of the encoded protease IV, a signal peptide peptidase, of Escherichia coli (1986), J. Biol. Chem., 261, 9405-9411.
[Cioffi 1989] Cioffi, J.A.; Allen, K.L.; Lively, M.O.; Kemper, B. Parallel effects of signal peptide hydrophobic core modifications on co-translational translocation and post-translational cleavage by purified signal peptidase (1989), J. Biol. Chem., 264, 15052-15058.
[Engel 1998] Engel, L.S.; Hill, J.M.; Caballero, A.R.; Green, L.C.; O'Callaghan, R.J. Protease IV, a unique extracellular protease and virulence factor from Pseudomonas aeruginosa (1998), J. Biol. Chem., 273, 16792-16797.
[Bolhuis 1999] Bolhuis, A.; Matzen, A.; Hyyrylainen, H.L.; Kontinen, V.P.; Meima, R.; Chapuis, J.; Venema, G.; Bron, S.; Freudl, R.; van Dijl, J.M. Signal peptide peptidase- and ClpP-like proteins of Bacillus subtilis required for efficient translocation and processing of secretory proteins (1999), J. Biol. Chem., 274, 24585-24592.
[Carlos 2000] Carlos, J.L.; Paetzel, M.; Brubaker, G.; Karla, A.; Ashwell, C.M.; Lively, M.O.; Cao, G.; Bullinger, P.; Dalbey, R.E. The role of the membrane-spanning domain of type I signal peptidases in substrate cleavage site selection (2000), J. Biol. Chem., 275, 38813-38822.
[Klenotic 2000] Klenotic, P.A; Carlos, J.L.; Samuelson, J.C.; Schuenemann, T.A.; Tschantz, W.R.; Paetzel, M.; Strynadka, N.C.J.; Dalbey, R.E. The role of the conserved box E residues in the active site of the Escherichia coli type I signal peptidase (2000), J. Biol. Chem., 275, 6490-6498.
[Sharkov 2002] Sharkov, N.A.; Cai, D. Discovery of substrate for type I signal peptidase SpsB from Staphylococcus aureus (2002), J. Biol. Chem., 277, 5796-5803.
[Paetzel 1998] Paetzel, M.; Dalbey, R.E.; Strynadka, N.C.J. Crystal structures of a bacterial signal peptidase in complex with a beta-lactam inhibitor (1998), Nature, 396, 186-190.
[Suciu 1997] Suciu, D.; Chatterjee, S.; Inouye, M. Catalytic efficiency of signal peptidase I of Escherichia coli is comparable to that of members of the serine protease family (1997), Protein Eng., 10, 1057-1060.
[Dalbey 1997] Dalbey, R.E.; Lively, M.O.; Bron,S.; Van Diijl, J.M. The chemistry and enzymology of the type I signal peptidases (1997), Protein Sci., 6, 1129-1138.
[Paetzel 1999] Paetzel, M.; Strynadka, N.C.J. Common protein architecture and binding sites in proteases utilizing a Ser/Lys dyad mechanism (1999), Protein Sci., 8, 2533-2536.
[Michaelis 2005] Michaelis, G.; Esser, K.; Tursun, B.; Stohn, J.P.; Hanson, S.; Pratje, E. Mitochondrial signal peptidases of yeast: the rhomboid peptidase Pcp1 and its substrate cytochrome c peroxidase (2005), Gene, 354, 58-63.
[Wang 2004] Wang, Y.; Bruckner, R.; Stein, R.L. Regulation of signal peptidase by phospholipids in membrane: characterization of phospholipid bilayer-incorporated Escherichia coli signal peptidase (2004), Biochemistry, 43, 265-270.
[Kim 2004] Kim, Y.T.; Kurita, R.; Kojima, M.; Nishii, W.; Tanokura, M.; Muramatsu, T.; Ito, H.; Takahashi, K. Identification of arginine residues important for the activity of Escherichia coli signal peptidase I (2004), Biol. Chem., 385, 381-388.
[Bardy 2005] Bardy, S.L.; Ng, S.Y.; Carnegie, D.S.; Jarrell, K.F. Site-directed mutagenesis analysis of amino acids critical for activity of the type I signal peptidase of the archaeon Methanococcus voltae (2005), J. Bacteriol., 187, 1188-1191.
[Fine 2006] Fine, A.; Irihimovitch, V.; Dahan, I.; Konrad, Z.; Eichler, J. Cloning, expression, and purification of functional Sec11a and Sec11b, type I signal peptidases of the archaeon Haloferax volcanii (2006), J. Bacteriol., 188, 1911-1919.
[Vauloup-Fellous 2006] Vauloup-Fellous, C.; Pene, V.; Garaud-Aunis, J.; Harper, F.; Bardin, S.; Suire, Y.; Pichard, E.; Schmitt, A.; Sogni, P.; Pierron, G.; Briand, P.; Rosenberg, A.R. Signal peptide peptidase-catalyzed cleavage of hepatitis C virus core protein is dispensable for virus budding, but destabilizes the viral capsid (2006), J. Biol. Chem., 22, 27679-27692.
[Kulanthaivel 2004] Kulanthaivel, P.; Kreuzman, A.J.; Strege, M.A.; Belvo, M.D.; Smitka, T.A.; Clemens, M.; Swartling, J.R.; Minton, K.L.; Zheng, F.; Angleton, E.L.; Mullen, D.; Jungheim, L.N.; Klimkowski, V.J.; Nicas, T.I.; Thompson, R.C.; Peng, S.B. Novel lipoglycopeptides as inhibitors of bacterial signal peptidase I (2004), J. Biol. Chem., 279, 36250-36258.
[Karla 2005] Karla, A.; Lively, M.O.; Paetzel, M.; Dalbey, R. The identification of residues that control signal peptidase cleavage fidelity and substrate specificity (2005), J. Biol. Chem., 280, 6731-6741.
[Matsumi 2006] Matsumi, R.; Atomi, H.; Imanaka, T. Identification of the amino acid residues essential for proteolytic activity in an archaeal signal peptide peptidase (2006), J. Biol. Chem., 281, 10533-10539.
[Sharma 2005] Sharma, S.; Pradhan, A.; Chauhan, V.S.; Tuteja, R. Isolation and characterization of type I signal peptidase of different malaria parasites (2005), J. Biomed. Biotechnol., 2005, 301-309.
[Inoue 2005] Inoue, K.; Baldwin, A.J.; Shipman, R.L.; Matsui, K.; Theg, S.M.; Ohme-Takagi, M. Complete maturation of the plastid protein translocation channel requires a type I signal peptidase (2005), J. Cell Biol., 171, 425-430.
[Majeau 2005] Majeau, N.; Gagne, V.; Bolduc, M.; Leclerc, D. Signal peptide peptidase promotes the formation of hepatitis C virus non-enveloped particles and is captured on the viral membrane during assembly (2005), J. Gen. Virol., 86, 3055-3064.
[Heimann 2006] Heimann, M.; Roman-Sosa, G.; Martoglio, B.; Thiel, H.J.; Rumenapf, T. Core protein of pestiviruses is processed at the C terminus by signal peptide peptidase (2006), J. Virol., 80, 1915-1921.
[Lammertyn 2004] Lammertyn, E.; Van Mellaert, L.; Meyen, E.; Lebeau, I.; De Buck, E.; Anne, J.; Geukens, N. Molecular and functional characterization of type I signal peptidase from Legionella pneumophila (2004), Microbiology, 150, 1475-1483.
[Bonnemain 2004] Bonnemain, C.; Raynaud, C.; Reglier-Poupet, H.; Duball, I.; Frehel, C.; Lety, M.A.; Berche, P.; Charbit, A. Differential roles of multiple signal peptidases in the virulence of Listeria monocytogenes (2004), Mol. Microbiol., 51, 1251-1266.
[Loureiro 2006] Loureiro, J.; Lilley, B.N.; Spooner, E.; Noriega, V.; Tortorella, D.; Ploegh, H.L. Signal peptide peptidase is required for dislocation from the endoplasmic reticulum (2006), Nature, 441, 894-897.
[Nahrstedt 2004] Nahrstedt, H.; Wittchen, K.; Rachman, M.A.; Meinhardt, F. Identification and functional characterization of a type I signal peptidase gene of Bacillus megaterium DSM319 (2004), Appl. Microbiol. Biotechnol., 64, 243-249.
[Musial-Siwek 2008a] Musial-Siwek, M.; Kendall, D.A.; Yeagle, P.L. Solution NMR of signal peptidase, a membrane protein (2008), Biochim. Biophys. Acta, 1778, 937-944.
[Buzder-Lantos 2009] Buzder-Lantos, P.; Bockstael, K.; Anne, J.; Herdewijn, P. Substrate based peptide aldehyde inhibits bacterial type I signal peptidase (2009), Bioorg. Med. Chem. Lett., 19, 2880-2883.
[Musial-Siwek 2008b] Musial-Siwek, M.; Yeagle, P.L.; Kendall, D.A. A small subset of signal peptidase residues are perturbed by signal peptide binding (2008), Chem. Biol. Drug Des., 72, 140-146.
[Shipman 2009] Shipman, R.L.; Inoue, K. Suborganellar localization of plastidic type I signal peptidase 1 depends on chloroplast development (2009), FEBS Lett., 583, 938-942.
[Pene 2009] Pene, V.; Hernandez, C.; Vauloup-Fellous, C.; Garaud-Aunis, J.; Rosenberg, A.R. Sequential processing of hepatitis C virus core protein by host cell signal peptidase and signal peptide peptidase: a reassessment (2009), J. Viral Hepat., 16, 705-715.
[Kaderbhai 2008] Kaderbhai, N.N.; Harding, V.; Kaderbhai, M.A. Signal peptidase I-mediated processing of an engineered mammalian cytochrome b(5) precursor is an exocytoplasmic post-translocational event in Escherichia coli (2008), Mol. Membr. Biol., 25, 388-399.
[Luo 2009] Luo, C.; Roussel, P.; Dreier, J.; Page, M.G.; Paetzel, M. Crystallographic analysis of bacterial signal peptidase in ternary complex with arylomycin A2 and a beta-sultam inhibitor (2009), Biochemistry, 48, 8976-8984.
[Harris 2009] Harris, D.A.; Powers, M.E.; Romesberg, F.E. Synthesis and biological evaluation of penem inhibitors of bacterial signal peptidase (2009), Bioorg. Med. Chem. Lett., 19, 3787-3790.
[Taheri 2010] Taheri, T.; Salmanian, A.H.; Gholami, E.; Doustdari, F.; Zahedifard, F.; Rafati, S. Leishmania major: Disruption of signal peptidase type I and its consequences on survival, growth and infectivity (2010), Exp. Parasitol., 126, 135-145.
[Rao 2009] Rao, S.; Bockstael, K.; Nath, S.; Engelborghs, Y.; Anne, J.; Geukens, N. Enzymatic investigation of the Staphylococcus aureus type I signal peptidase SpsB - implications for the search for novel antibiotics (2009), FEBS J., 276, 3222-3234.
[Bockstael 2009a] Bockstael, K.; Geukens, N.; Rao, C.V.; Herdewijn, P.; Anne, J.; Van Aerschot, A. An easy and fast method for the evaluation of Staphylococcus epidermidis type I signal peptidase inhibitors (2009), J. Microbiol. Methods, 78, 231-237.
[Bockstael 2009b] Bockstael, K.; Geukens, N.; Van Mellaert, L.; Herdewijn, P.; Anne, J.; Van Aerschot, A. Evaluation of the type I signal peptidase as antibacterial target for biofilm-associated infections of Staphylococcus epidermidis (2009), Microbiology, 155, 3719-3729.
[Shipman-Roston 2010] Shipman-Roston, R.L.; Ruppel, N.J.; Damoc, C.; Phinney, B.S.; Inoue, K. The significance of protein maturation by plastidic type I signal peptidase 1 for thylakoid development in Arabidopsis chloroplasts (2010), Plant Physiol., 152, 1297-1308.
[Crauste 2011] Crauste, C.; Froeyen, M.; Anne, J.; Herdewijn, P. Asymmetric synthesis of new beta-lactam lipopeptides as bacterial signal peptidase I inhibitors (2011), Eur. J. Org. Chem., 2011, 3437-3449.
[Powers 2011] Powers, M.E.; Smith, P.A.; Roberts, T.C.; Fowler, B.J.; King, C.C.; Trauger, S.A.; Siuzdak, G.; Romesberg, F.E. Type I signal peptidase and protein secretion in Staphylococcus epidermidis (2011), J. Bacteriol., 193, 340-348.
[Byun 2010] Byun, H.; Halani, N.; Mertz, J.A.; Ali, A.F.; Lozano, M.M.; Dudley, J.P. Retroviral Rem protein requires processing by signal peptidase and retrotranslocation for nuclear function (2010), Proc. Natl. Acad. Sci. USA, 107, 12287-12292.
[De Bona 2011] De Bona, P.; Deshmukh, L.; Gorbatyuk, V.; Vinogradova, O.; Kendall, D.A. Structural studies of a signal peptide in complex with signal peptidase I cytoplasmic domain: The stabilizing effect of membrane-mimetics on the acquired fold (2011), Proteins, 80, 807-817.
[Fink-Lavi 2007] Fink-Lavi, E.; Eichler, J. Identification of residues essential for the catalytic activity of Sec11b, one of the two type I signal peptidases of Haloferax volcanii (2007), FEMS Microbiol. Lett., 278, 257-260.
[Ting 2015] Ting, Y.; Batot, G.; Baker, E.; Young, P. Expression, purification and crystallization of a membrane-associated, catalytically active type I signal peptidase from Staphylococcus aureus (2015), Acta Crystallogr. Sect. F, 71, 61-65.
[Smith 2012] Smith, P.A.; Romesberg, F.E. Mechanism of action of the arylomycin antibiotics and effects of signal peptidase I inhibition (2012), Antimicrob. Agents Chemother., 56, 5054-5060.
[Zhang 2014] Zhang, W.; Xia, Y. ER type I signal peptidase subunit (LmSPC1) is essential for the survival of Locusta migratoria manilensis and affects moulting, feeding, reproduction and embryonic development (2014), Insect Mol. Biol., 23, 269-285.
[Ollinger 2012] Ollinger, J.; OMalley, T.; Ahn, J.; Odingo, J.; Parish, T. Inhibition of the sole type I signal peptidase of Mycobacterium tuberculosis is bactericidal under replicating and nonreplicating conditions (2012), J. Bacteriol., 194, 2614-2619.
[Schallenberger 2012] Schallenberger, M.A.; Niessen, S.; Shao, C.; Fowler, B.J.; Romesberg, F.E. Type I signal peptidase and protein secretion in Staphylococcus aureus (2012), J. Bacteriol., 194, 2677-2686.
[Waite 2012] Waite, R.D.; Rose, R.S.; Rangarajan, M.; Aduse-Opoku, J.; Hashim, A.; Curtis, M.A. Pseudomonas aeruginosa possesses two putative type I signal peptidases, LepB and PA1303, each with distinct roles in physiology and virulence (2012), J. Bacteriol., 194, 4521-4536.
[Renier 2015] Renier, S.; Chafsey, I.; Chambon, C.; Caccia, N.; Charbit, A.; HÃebraud, M.; Desvaux, M. Contribution of the multiple Type I signal peptidases to the secretome of Listeria monocytogenes: Deciphering their specificity for secreted exoproteins by exoproteomic analysis (2015), J. Proteomics, 117, 95-105.
[Midorikawa 2014] Midorikawa, T.; Endow, J.K.; Dufour, J.; Zhu, J.; Inoue, K. Plastidic type I signal peptidase 1 is a redox-dependent thylakoidal processing peptidase (2014), Plant J., 80, 592-603.
[Bhanu 2014] Bhanu, M.; Kendall, D. Fluorescence spectroscopy of soluble E. coli SPase I DELTA2-75 reveals conformational changes in response to ligand binding (2014), Proteins, 82, 596-606.
[Yeh 2018] Yeh, C.H.; Walsh, S.I.; Craney, A.; Tabor, M.G.; Voica, A.F.; Adhikary, R.; Morris, S.E.; Romesberg, F.E. Optimization of a beta-lactam scaffold for antibacterial activity via the inhibition of bacterial type I signal peptidase (2018), ACS Med. Chem. Lett., 9, 376-380 .
[Steed 2015] Steed, D.B.; Liu, J.; Wasbrough, E.; Miller, L.; Halasohoris, S.; Miller, J.; Somerville, B.; Hershfield, J.R.; Romesberg, F.E. Origins of Yersinia pestis sensitivity to the arylomycin antibiotics and the inhibition of type I signal peptidase (2015), Antimicrob. Agents Chemother., 59, 3887-3898 .
[Zalucki 2017] Zalucki, Y.M.; Jennings, M.P. Signal peptidase I processed secretory signal sequences selection for and against specific amino acids at the second position of mature protein (2017), Biochem. Biophys. Res. Commun., 483, 972-977 .
[Musik 2019] Musik, J.E.; Zalucki, Y.M.; Day, C.J.; Jennings, M.P. Efficient function of signal peptidase 1 of Escherichia coli is partly determined by residues in the mature N-terminus of exported proteins (2019), Biochim. Biophys. Acta, 1861, 1018-1022 .
[Walsh 2016] Walsh, S.I.; Craney, A.; Romesberg, F.E. Not just an antibiotic target exploring the role of type I signal peptidase in bacterial virulence (2016), Bioorg. Med. Chem., 24, 6370-6378 .
[Bochtler 2018] Bochtler, M.; Mizgalska, D.; Veillard, F.; Nowak, M.L.; Houston, J.; Veith, P.; Reynolds, E.C.; Potempa, J. The Bacteroidetes Q-rule pyroglutamate in signal peptidase I substrates (2018), Front. Microbiol., 9, 230 .
[Endow 2015] Endow, J.K.; Singhal, R.; Fernandez, D.E.; Inoue, K. Chaperone-assisted post-translational transport of plastidic type I signal peptidase 1 (2015), J. Biol. Chem., 290, 28778-28791 .
[Hazenbos 2017] Hazenbos, W.L.; Skippington, E.; Tan, M.W. Staphylococcus aureus type I signal peptidase essential or not essential, thats the question (2017), Microb. Cell, 4, 108-111 .
[Aynapudi 2017] Aynapudi, J.; El-Rami, F.; Ge, X.; Stone, V.; Zhu, B.; Kitten, T.; Xu, P. Involvement of signal peptidase I in Streptococcus sanguinis biofilm formation (2017), Microbiology, 163, 1306-1318 .